MNXR165207: reaction in the MetaNetX namespace

Reaction: Bis-noryangonin + a holo acp domain within a [polyketide synthase] = (6E)-7-(4-hydroxyphenyl)-3,5-dioxohept-6-enoyl-[styrylpyrone synthase]
Mass and charge balanced.
Compounds:
- Bis-noryangonin (MNXM16365; chebi:29547), C13H10O4, charge 0, SMILES O=C1C=C(O)C=C(/C=C/C2=CC=C(O)C=C2)O1
- a holo acp domain within a [polyketide synthase] (MNXM3339; metacycM:Polyketide-ACP-Proteins), C14H25N3O8PS*2, charge -1, SMILES [*]N[C@@H](COP(=O)([O-])OCC(C)(C)[C@@H](O)C(=O)NCCC(=O)NCCS)C([*])=O
- (6E)-7-(4-hydroxyphenyl)-3,5-dioxohept-6-enoyl-[styrylpyrone synthase] (MNXM743729; metacycM:12-hydroxy-styryl-pyrone-1-3Ketide), C27H35N3O12PS*2, charge -1, SMILES [*]N[C@@H](COP(=O)([O-])OCC(C)(C)[C@@H](O)C(=O)NCCC(=O)NCCSC(=O)CC(=O)CC(=O)/C=C/C1=CC=C(O)C=C1)C([*])=O

The same reaction in each source database:
- MetaCyc RXN-21008: (6E)-7-(4-hydroxyphenyl)-3,5-dioxohept-6-enoyl-[styrylpyrone synthase] => bis-noryangonin + a holo acp domain within a [polyketide synthase] + H+
